# The Possible Glycosylase Crh2 (Crh2) Family (TC 9.B.464)

Transporter Classification Database family. Class 9: Incompletely Characterized Transport Systems; subclass 9.B: Putative transport proteins. 3 transport systems.

9.B.464.1.1  Possible glycosylase, Crh2 of 467 aas with 2 TMSs, one N-terminal and one C-terminal. As a consequence of hypoosmotic shock, yeast cells swell rapidly and increase the surface area by ∼20% in 20 s. Approximately, 35% of this surface increase is mediated by the ER-plasma membrane contact sites, specifically the tricalbins (see TC# Family 9.B.454), which are required for the delivery of both lipids and the GPI-anchored protein Crh2 from the cortical ER to the plasma membrane. Therefore, we propose a new function for the tricalbins: mediating the fusion of the ER to the plasma membrane at contact sites. This proposed fusion is triggered by calcium influx via the stretch-gated channel Cch1 and is supported by the anoctamin Ist2.
  Example: Crh2 of Saccharomyces cerevisiae
  Substrates: protein, lipid
  Protein: UTR2 (P32623) - Congo red hypersensitive protein 2 - Saccharomyces cerevisiae (strain ATCC 204508 / S288c) (Baker's yeast) - Secreted

9.B.464.1.2  Glycosidase of 452 aas and 2 TMSs, N- and C-terminal.
  Example: Glycosidase of Aspergillus clavatus
  Protein: A1CF25 - Glycosidase - Aspergillus clavatus (strain ATCC 1007 / CBS 513.65 / DSM 816 / NCTC 3887 / NRRL 1 / QM 1276 / 107)

9.B.464.1.3  Glycosidase of 40 aas and 2 TMSs, N- and C-terminal.
  Example: Glycosidase of Candida tenuis
  Protein: G3AYT7 - Glycosidase - Candida tenuis (strain ATCC 10573 / BCRC 21748 / CBS 615 / JCM 9827 / NBRC 10315 / NRRL Y-1498 / VKM Y-70) (Yeast) - 2 TMS